RHOH (ras homolog gene family, member H)
Signalling relations curated in SPIKE. Organism: Homo sapiens.

- Interacts with: GDI1 (IP) [PMID 16713569]; RHOA [PMID 15670823]; LRIF1 (Y2H) [PMID 16169070]; CNKSR1 [PMID 15670823]; KCNH2 (IP) [PMID 16169070]; UTP14A (IP) [PMID 16169070]; RIF1 (Y2H) [PMID 17145710]; ERG (Y2H) [PMID 16169070]